Curated chemical-gene interactions, Comparative Toxicogenomics Database
Organism: Homo sapiens

The compound results in decreased activity of protein:
- AGER (PMID 33075463)

Interactions in context:
- the compound inhibits the reaction [Toluene 2,4-Diisocyanate results in increased expression of AGER protein] (PMID 33075463)
- the compound inhibits the reaction [[Pyruvaldehyde co-treated with ALB protein] results in decreased activity of GLO1 protein] (PMID 38372178)
- the compound inhibits the reaction [APP protein modified form results in increased phosphorylation of RELA protein] (PMID 28721267)
- the compound inhibits the reaction [APP protein modified form results in increased secretion of CXCL8 protein] (PMID 28721267)
- the compound inhibits the reaction [Toluene 2,4-Diisocyanate analog results in increased phosphorylation of CAV1 protein] (PMID 30261222)
- the compound inhibits the reaction [Toluene 2,4-Diisocyanate analog affects the localization of CTNNB1 protein] (PMID 30261222)
- the compound inhibits the reaction [Toluene 2,4-Diisocyanate analog results in increased phosphorylation of SRC protein] (PMID 30261222)

Effects on cell and tissue processes:
- the compound inhibits the reaction [[Pyruvaldehyde co-treated with ALB protein] results in increased alditol:NADP+ 1-oxidoreductase activity], in Myocytes, Cardiac, Cell Line, Transformed (PMID 38372178)
- the compound inhibits the reaction [APP protein modified form results in decreased cellular metabolic process], in Neurons, Cell Line, Tumor (PMID 28721267)
- the compound inhibits the reaction [[[Pyruvaldehyde co-treated with ALB protein] affects glutathione metabolic process] which results in decreased abundance of Glutathione], in Myocytes, Cardiac, Cell Line, Transformed (PMID 38372178)
- the compound inhibits the reaction [[[Pyruvaldehyde co-treated with ALB protein] affects nitric oxide metabolic process] which results in decreased abundance of Nitric Oxide], in Myocytes, Cardiac, Cell Line, Transformed (PMID 38372178)
- the compound inhibits the reaction [[Pyruvaldehyde co-treated with ALB protein] results in decreased superoxide dismutase activity], in Myocytes, Cardiac, Cell Line, Transformed (PMID 38372178)

Compound: FPS-ZM1 (MeSH C572629)
